MNXR187069: reaction in the MetaNetX namespace

Reaction: 2 Oxidized-ferredoxins (MNXM588581) + 1-(9Z,12Z,15Z-octadecatrienoyl)-2-acyl-3-[beta-D-galactosyl]-sn-glycerol (MNXM9572) + 2 H2O (WATER) = 1,2-di-(9Z,12Z-octadecadienoyl)-3-beta-D-galactosyl-sn-glycerol (MNXM62077) + 2 Reduced-ferredoxins (MNXM681091) + O2 (MNXM735438)
Not balanced or not checked.

The same reaction in each source database:
- ModelSEED rxn46775: O2 + 2 H+ + 1,2-(9Z,12Z-octadecadienoyl)-3-O-beta-D-galactosyl-sn-glycerol + 2 Reduced-ferredoxins = 2 H2O + 1-18:3-2-18:2-monogalactosyldiacylglycerol + 2 Oxidized-ferredoxins
